Glycan: (Gal)3 (GlcNAc)5 (Man)3 (Neu5Ac)2
KEGG glycan G03699

## Properties
- Mass: 2589.4
- Composition: (Gal)3 (GlcNAc)5 (Man)3 (Neu5Ac)2

## Cross-references
- CCSD
- GlyTouCan: G58216EF
- JCGGDB: JCGG-STR010374
